microRNA: hsa-miR-1184
Species: Homo sapiens
Database: miRTarBase
Content: experimentally tested microRNA to target interactions; genes are those of the organism named

Repressed targets with strong evidence (5):
- CA12 (carbonic anhydrase 12): Immunohistochemistry (IHC), Immunoprecipitaion (IP), Luciferase reporter assay, qRT-PCR (site GUCGUGUGGGGGCCUGCUGCAGU); PMID 34234808
- HRAS (HRas proto-oncogene, GTPase): Immunohistochemistry (IHC), Immunoprecipitaion (IP), Luciferase reporter assay, qRT-PCR (site CGUGGGCCGAGGUGACUGCAGAC); PMID 34234808
- KRAS (KRas proto-oncogene, GTPase): Immunohistochemistry (IHC), Immunoprecipitaion (IP), Luciferase reporter assay, qRT-PCR (site GGAAAAAAAAGUUAUCUGCAGAU); PMID 34234808
- NRAS (NRAS proto-oncogene, GTPase): Immunohistochemistry (IHC), Immunoprecipitaion (IP), Luciferase reporter assay, qRT-PCR (site CGUGGGCCGAGGUGACUGCAGAC, UAAUUUUGCUAGGUAGCUGCAGU); PMID 34234808
- RAP2B (RAP2B, member of RAS oncogene family): Luciferase reporter assay, Western blotting, qRT-PCR, RNA-seq (site GCUGCAG); PMID 36958293

Weak evidence from HITS-CLIP, PMID 19536157 (7):
NOA1, OTOF, SYNRG, NLRC5, PHF12, DCC, FBXL20

Weak evidence from HITS-CLIP, PMID 21572407 (1):
- XPO5 (exportin 5)

Weak evidence from HITS-CLIP, PMID 23313552 (4):
TMED10 STX16 IL6R MTA1

Weak evidence from HITS-CLIP, PMID 23706177 (1):
- GSTO2 (glutathione S-transferase omega 2)

Weak evidence from HITS-CLIP, PMID 23824327 (29):
BDP1, DNASE1L3, JPH2, GLUL, TMEM132C, PANK3, TECPR1, EHD3, PIKFYVE, LY6G6E, SLC30A3, UBE2H, CSNK2A1, KIAA1549, GGA2, ZNF483, MIS18A, TMEM109, VPS8, CEP89, MRS2, SLC6A4, KDELR1, SNX9, IBA57,
GCC1, LAX1, DRAXIN, ZMIZ2

Weak evidence from HITS-CLIP, PMID 28735896 (2):
PRDM11 UQCRFS1

Weak evidence from PAR-CLIP, HITS-CLIP, PMID 21572407 (1):
- MIS18BP1 (MIS18 binding protein 1)

Weak evidence from PAR-CLIP, PMID 20371350 (3):
POLDIP2, SF1, LSM14A

Weak evidence from PAR-CLIP, PMID 21572407 (14):
- CRK (CRK proto-oncogene, adaptor protein)
- PICALM (phosphatidylinositol binding clathrin assembly protein)
- DICER1 (dicer 1, ribonuclease III)
- RAB1A (RAB1A, member RAS oncogene family)
- NUMB (NUMB endocytic adaptor protein)
- TMEM170A (transmembrane protein 170A)
- PLIN5 (perilipin 5)
- HOXA13 (homeobox A13)
- ZBTB24 (zinc finger and BTB domain containing 24)
- SRSF9 (serine and arginine rich splicing factor 9)
- RNF11 (ring finger protein 11)
- EIF1AX (eukaryotic translation initiation factor 1A X-linked)
- SLC25A45 (solute carrier family 25 member 45)
- G3BP1 (G3BP stress granule assembly factor 1)

Weak evidence from PAR-CLIP, PMID 22012620 (4):
- CAPN1 (calpain 1)
- ENPP2 (ectonucleotide pyrophosphatase/phosphodiesterase 2)
- HMGA1 (high mobility group AT-hook 1)
- MPDU1 (mannose-P-dolichol utilization defect 1)

Weak evidence from PAR-CLIP, PMID 22100165 (1):
ERN1

Weak evidence from PAR-CLIP, PMID 22291592 (1):
NPY4R

Weak evidence from PAR-CLIP, PMID 23446348 (6):
ATG12, CRKL, SMARCE1, GPCPD1, ZNF442, SESN2

Weak evidence from PAR-CLIP, PMID 23592263 (13):
- VGLL4 (vestigial like family member 4)
- UBE2G1 (ubiquitin conjugating enzyme E2 G1)
- SETD1B (SET domain containing 1B, histone lysine methyltransferase)
- TNFAIP1 (TNF alpha induced protein 1)
- ZDHHC6 (zDHHC palmitoyltransferase 6)
- H2BC12 (H2B clustered histone 12)
- FEM1A (fem-1 homolog A)
- PDPR (pyruvate dehydrogenase phosphatase regulatory subunit)
- CREBRF (CREB3 regulatory factor)
- ARL5C (ARF like GTPase 5C)
- IDH3A (isocitrate dehydrogenase (NAD(+)) 3 catalytic subunit alpha)
- NR6A1 (nuclear receptor subfamily 6 group A member 1)
- PLXND1 (plexin D1)

Weak evidence from PAR-CLIP, PMID 24398324 (1):
- TSLIG3A (tRNA splicing ligase complex subunit 3A)

Weak evidence from PAR-CLIP, PMID 26701625 (17):
COL1A1 CRP GPATCH3 HDAC5 LASP1 NCS1 NOC2L NRBP1 NUP98 PEA15 PPP2R5D RUSF1 SBNO1 SELENON WBP2 XPC ZNF623

Weak evidence from PAR-CLIP, PMID 27292025 (6):
ATOH8, LRPAP1, POFUT2, TOR4A, TMEM184B, PPIA
